Drug: Iclepertin (JAN/USAN/INN)
KEGG drug D12527

Properties
Formula: C20H18F6N2O5S
Exact mass: 512.0841
Mol weight: 512.42

Efficacy
Antipsychotic, Glycine transporter inhibitor

Targets
SLC6A9 (GLYT1)

Pathways of the targets
Synaptic vesicle cycle (hsa04721)

Classification
Target-based classification of drugs > Transporters > Solute carrier family > SLC6 > SLC6A9 (GLYT1)

Comment
Treatment of cognitive impairment associated with schizophrenia (CIAS) and the treatment of Alzheimer's disease

Cross-references
CAS: 1421936-85-7
PubChem: 497620940
